Pituitary Adenoma
Organism: Homo sapiens
Source: DisGeNet, disease

Members (9):
AGTR1, CDKN1B, DICER1, DRD2, GH1, GNAS, IGF1, MEN1, PRL